MNXR130600: 4-alpha-glucanotransferase

Reaction: maltopentaose (MNXM1092277) + alpha-maltotetraose (MNXM1104617) = D-glucose (MNXM1364061) + maltooligosaccharide (MNXM61031)
Not balanced or not checked.
Compounds:
- maltopentaose (MNXM1092277; chebi:62006), C30H52O26, charge 0, SMILES O=C[C@H](O)[C@@H](O)[C@H](O[C@H]1O[C@H](CO)[C@@H](O[C@H]2O[C@H](CO)[C@@H](O[C@H]3O[C@H](CO)[C@@H](O[C@H]4O[C@H](CO)[C@@H](O)[C@H](O)[C@H]4O)[C@H](O)[C@H]3O)[C@H](O)[C@H]2O)[C@H](O)[C@H]1O)[C@H](O)CO
- alpha-maltotetraose (MNXM1104617; chebi:61988), C24H42O21, charge 0, SMILES OC[C@H]1O[C@H](O[C@H]2[C@H](O)[C@@H](O)[C@@H](O[C@H]3[C@H](O)[C@@H](O)[C@@H](O[C@H]4[C@H](O)[C@@H](O)[C@@H](O)O[C@@H]4CO)O[C@@H]3CO)O[C@@H]2CO)[C@H](O)[C@@H](O)[C@@H]1O
- D-glucose (MNXM1364061; chebi:4167), C6H12O6, charge 0, SMILES OC[C@H]1OC(O)[C@H](O)[C@@H](O)[C@@H]1O
- maltooligosaccharide (MNXM61031; chebi:17593)
EC numbers: 2.4.1.25 (4-alpha-glucanotransferase)

The same reaction in each source database:
- SABIO-RK 11565: Maltotetraose + Maltopentaose = D-Glucose + Malto-oligosaccharide
